MNXR135473: R06137

Reaction: cyclic amide + NH4(+) = Cyclic amidines + H2O
Not balanced or not checked.
Compounds:
- cyclic amide (MNXM11220; chebi:23443)
- NH4(+) (MNXM729302; chebi:28938), H4N, charge 1, SMILES [H][N+]([H])([H])[H]
- Cyclic amidines (MNXM7215; seedM:cpd12819)
- H2O (WATER; mnx:WATER), H2O, charge 0, SMILES [H]O[H]
EC numbers: 3.5.4.1 (cytosine deaminase); 3.5.4.11 (pterin deaminase); 3.5.4.12 (dCMP deaminase); 3.5.4.13 (dCTP deaminase); 3.5.4.14 (Transferred entry: 3.5.4.5); 3.5.4.15 (guanosine deaminase); 3.5.4.17 (adenosine-phosphate deaminase); 3.5.4.18 (ATP deaminase); 3.5.4.2 (adenine deaminase); 3.5.4.20 (pyrithiamine deaminase); 3.5.4.21 (creatinine deaminase); 3.5.4.23 (blasticidin-S deaminase); 3.5.4.24 (sepiapterin deaminase); 3.5.4.3 (guanine deaminase); 3.5.4.4 (adenosine deaminase); 3.5.4.5 (cytidine deaminase); 3.5.4.6 (AMP deaminase); 3.5.4.7 (ADP deaminase); 3.5.4.8 (aminoimidazolase)

The same reaction in each source database:
- ModelSEED rxn07058 (R06137): H2O + Cyclic amidines = NH3 + Cyclic amide
